GPBAR1 (Homo sapiens): relations recorded in Comparative Toxicogenomics Database
Pathway Commons computed the links between genes from records about chemicals. Many just mean that two genes share a chemical or a treatment in the cited papers.

GPBAR1 catalyses a step that precedes the step catalysed by CGA [PMID 17963371, 23071612]; CGB3 [PMID 17963371, 19541795]; CGB5 [PMID 17963371, 19541795]; CGB8 [PMID 17963371, 19541795]; LHB [PMID 17963371, 23071612].
GPBAR1 changes the state of ALG2 [PMID 18997320, 23022524]; ALOX5 [PMID 7577949, 23022524]; ALPP [PMID 16815919, 23022524]; ANXA5 [PMID 11578147, 16076491, 23022524]; AOC1 [PMID 12072962, 23022524]; ARRB2 [PMID 17963371, 25191754]; BID [PMID 19284563, 23022524]; CALM1 [PMID 15381065, 15628869, 23022524]; CAPN1 [PMID 23022524, 31398423]; CARM1 [PMID 17963371, 20360387]; CASR [PMID 23022524]; CDK5R1 [PMID 18242949, 23022524]; CP [PMID 17242517, 23022524]; DISC1 [PMID 16293762, 17963371]; ESR1 [PMID 17963371, 20360387]; F8 [PMID 11513607, 23022524]; GABBR1 [PMID 15627515, 23022524]; GABBR2 [PMID 15627515, 23022524]; GAST [PMID 9277405, 23022524]; GLP1R [PMID 17963371, 25191754]; GRK2 [PMID 17963371, 25191754]; HRH2 [PMID 17963371]; IL1B [PMID 21320518, 23022524]; IL2 [PMID 21320518, 23022524]; INHBA [PMID 17963371, 20074812].
GPBAR1 changes the state of ITGB1BP2 [PMID 23022524, 23184943]; ITIH1 [PMID 16768462, 23022524]; ITIH2 [PMID 16768462, 23022524]; MARCO [PMID 18836211, 23022524]; MGP [PMID 18369157, 23022524]; MMP2 [PMID 22314268, 23022524]; MMP9 [PMID 22314268, 23022524]; OCLN [PMID 11054866, 23022524]; PCDH19 [PMID 18469813, 23022524]; PDE4B [PMID 16293762, 17963371]; PRL [PMID 6197504, 17963371, 20074812, 23022524]; PRLR [PMID 6197504, 23022524]; PTK2 [PMID 10640419, 11054866, 12826277, 17963371, 23022524, 29803841]; RAP1B [PMID 17963371, 21693435]; RYR1 [PMID 15381065, 15628869, 23022524]; S100A13 [PMID 16766622, 23022524]; S100A2 [PMID 17239974, 23022524]; S100A8 [PMID 17050004, 23022524]; S100A9 [PMID 17050004, 23022524]; SOD1 [PMID 23022524]; SUGT1 [PMID 23022524, 23184943]; TFF1 [PMID 17963371, 20360387]; TJP1 [PMID 11054866, 23022524]; TNFAIP6 [PMID 16768462, 23022524]; TNNC1 [PMID 18212018, 23022524].
GPBAR1 changes the state of UMOD [PMID 23022524, 35263610]; WNT5A [PMID 23022524, 24658506].
GPBAR1 controls production of 3',5'-cyclic AMP [PMID 17963371]; Ca ++ [PMID 23022524].
GPBAR1 has its expression controlled by INS [PMID 28628672].
GPBAR1 has its state changed by HSD11B1 [PMID 17963371, 18180267, 21453287]; SLCO1B1 [PMID 16534140, 17963371, 18180267, 20023205, 20624794, 21454404 and 3 more]; SLCO1B3 [PMID 16534140, 17963371, 18180267, 20023205, 20624794, 21454404 and 2 more]; SLCO2B1 [PMID 18180267, 24285294]; SULT2A1 [PMID 17963371, 18180267, 20023205, 20624794, 21454404, 23041323 and 1 more].
GPBAR1 is affected by 3-isobutyl-1-methyl-7H-xanthine [PMID 28628672]; aristolochic acid A [PMID 33212167]; benzo[a]pyrene [PMID 27901495]; bisphenol A [PMID 28628672]; bisphenol F [PMID 28628672]; chenodeoxycholic acid [PMID 25055961]; cholic acid [PMID 25055961]; colforsin daropate hydrochloride; deoxycholic acid [PMID 25055961]; dexamethasone [PMID 25047013, 28628672]; indometacin [PMID 28628672]; lithocholic acid [PMID 25055961]; oleanolic acid; silicon dioxide [PMID 25895662]; triphenyl phosphate [PMID 28934090]; ursodeoxycholic acid [PMID 24312631]; valproic acid [PMID 25979313, 29154799].